An enzyme class
Reactions measured:
- Linoleate <-> 9-cis,11-trans-Octadecadienoate

EC 5.2.1.5, linoleate isomerase (SABIO-RK enzyme)
Other names: linoleate Delta12-cis-Delta11-trans-isomerase; linoleic acid isomerase
Class: Isomerases > Cis-trans-isomerases > cis-trans-Isomerases